RPS6KA4
Type: protein
Organism: Homo sapiens
Identifier: O75676
Protein name: Ribosomal protein S6 kinase alpha-4

Targets:
- RPS6KA4 down-regulates TP53 (indirect). PMID 19797274
- RPS6KA4 up-regulates the activity of ATF1 by phosphorylation at Ser63. PMID 11909979
- RPS6KA4 up-regulates ATF1 by phosphorylation. PMID 20626350, PMID 11909979
- RPS6KA4 up-regulates CREB1 by phosphorylation at Ser119. PMID 17668895
- RPS6KA4 up-regulates the activity of FOS by phosphorylation at Ser374, Ser362. PMID 16055710, PMID 8248197, PMID 22187936
- RPS6KA4 up-regulates NfKb-p65/p50 (complex) by phosphorylation. PMID 17183360
- RPS6KA4 up-regulates RELA by phosphorylation at Ser276; target in NfKb-p65/p50. PMID 17183360
- RPS6KA4 up-regulates the activity of RPS6KA4 by phosphorylation at Ser196. PMID 19933278
- RPS6KA4 up-regulates RPS6KA4 by phosphorylation at Ser196. PMID 17429437
- RPS6KA4 acts, with unknown effect, on H3-4 by phosphorylation at Ser29, Ser11. PMID 12773393
- RPS6KA4 acts, with unknown effect, on HMGN1 by phosphorylation at Ser7. PMID 12773393
- RPS6KA4 acts, with unknown effect, on Histone H3 (protein family) by phosphorylation. PMID 12773393